Mefenamic acid (JP19/USP/INN)
KEGG drug D00151
Also called: Ponstel (TN)

## Properties
- Formula: C15H15NO2
- Exact mass: 241.1103
- Mol weight: 241.28

## Efficacy
- Analgesic, Anti-inflammatory, Antipyretic, COX inhibitor

## Targets
- PTGS1 (COX1)
- PTGS2 (COX2)

## Pathways of the targets
- Arachidonic acid metabolism (hsa00590)

## Metabolism
- Enzyme: CYP2C9

## Class
- Anti-inflammatory
- DG01504  Nonsteroidal anti-inflammatory drug (NSAID)
- DG01911  Anti-inflammatory drug, fenamic acid derivatives
- Metabolizing enzyme substrate
- DG01642  CYP2C9 substrate

## Classification
- Anatomical Therapeutic Chemical (ATC) classification > M MUSCULO-SKELETAL SYSTEM > M01 ANTIINFLAMMATORY AND ANTIRHEUMATIC PRODUCTS > M01A ANTIINFLAMMATORY AND ANTIRHEUMATIC PRODUCTS, NON-STEROIDS > M01AG Fenamates > M01AG01 Mefenamic acid
- USP drug classification > Analgesics > Nonsteroidal Anti-inflammatory Drugs > Mefenamic Acid
- Therapeutic category of drugs in Japan > 1  Agents affecting nervous system and sensory organs > 11  Agents affecting central nervous system > 114  Antipyretics and analgesics, anti-inflammatory agents > 1141  Anilines
- Drug groups > Anti-inflammatory > DG01504  Nonsteroidal anti-inflammatory drug (NSAID) > DG01911  Anti-inflammatory drug, fenamic acid derivatives
- Drug groups > Metabolizing enzyme substrate > DG01642  CYP2C9 substrate
- Target-based classification of drugs > Enzymes > Oxidoreductases (EC1) > Prostaglandin synthase > PTGS1 (COX1)
- Target-based classification of drugs > Enzymes > Oxidoreductases (EC1) > Prostaglandin synthase > PTGS2 (COX2)
- Drugs listed in the Japanese Pharmacopoeia > Chemicals
- Drug metabolizing enzymes and transporters [br08309.html] > Drug metabolizing enzymes

## Comment
- Aniline derivative, Fenamic acid derivative
- Same as: C02168
- Therapeutic category: 1141
- ATC code: M01AG01
- Product: D00151<JP/US>

## Cross-references
- CAS: 61-68-7
- PubChem: 7847219
- ChEBI: 6717
- PDB-CCD: ID8[PDBj]
- LigandBox: D00151
- J-GLOBAL: J2.344B
